Reaction: L-Threonine <-> Glycine + Acetaldehyde (SABIO-RK)
Pathways: Biosynthesis of amino acids; Biosynthesis of secondary metabolites; Glycine, Serine and Threonine metabolism; Metabolic pathways; Microbial metabolism in diverse environments
KEGG Reaction: R00751

Arabidopsis thaliana: low-specificity L-threonine aldolase (EC 4.1.2.48).
  - L-Threonine => Glycine + Acetaldehyde; rate law Michaelis-Menten; recombinant; pH 8, 30 °C; concentration(Pyridoxal phosphate) 5e-05 M, concentration(L-Threonine) 0 to 0.05 M, concentration(unknown compound) 0.25 mg/ml, Km(L-Threonine) 0.0071 ± 0.0009 M
Arabidopsis thaliana: low-specificity L-threonine aldolase (EC 4.1.2.48), THA2 (Q9FPH3). Source: Two Arabidopsis threonine aldolases are nonredundant and compete with threonine deaminase for a common substrate pool (PMID 17172352).
  - L-Threonine => Glycine + Acetaldehyde; cofactor Pyridoxal phosphate; rate law Michaelis-Menten; recombinant; pH 8, 30 °C; concentration(L-Threonine) 0.001 to 0.05 M, concentration(Pyridoxal phosphate) 5e-05 M, Km(L-Threonine) 0.0038 ± 0.00072 M
Plasmodium vivax: glycine hydroxymethyltransferase (EC 2.1.2.1), A5K8L9. Source: Serine hydroxymethyltransferase from Plasmodium vivax is different in substrate specificity from its homologues (PMID 19549189).
  - L-Threonine => Glycine + Acetaldehyde; cofactor Pyridoxal phosphate; recombinant; 25 °C; Km(L-Threonine) 0.007 ± 0.0007 M, kcat 0.015 ± 0.0004 s^-1
Saccharomyces cerevisiae: low-specificity L-threonine aldolase (EC 4.1.2.48), GLY1 (P37303). Source: Application of a high-throughput HPLC-MS/MS assay to Arabidopsis mutant screening; evidence that threonine aldolase plays a role in seed nutritional quality (PMID 15255874).
  - L-Threonine => Glycine + Acetaldehyde; cofactor Pyridoxal phosphate; rate law Michaelis-Menten; pH 8, 30 °C; concentration(unknown compound) 0.25 mg/ml, Km(L-Threonine) 0.0048 M, concentration(L-Threonine) 0 to 0.05 M, concentration(Pyridoxal phosphate) 5e-05 M
Saccharomyces cerevisiae: low-specificity L-threonine aldolase (EC 4.1.2.48), GLY1 (P37303). Source: Identification of Saccharomyces cerevisiae GLY1 as a threonine aldolase: a key enzyme in glycine biosynthesis (PMID 9163906).
  - L-Threonine => Acetaldehyde + Glycine; rate law Michaelis-Menten; pH 7, 30 °C; concentration(L-Threonine) 0 to 0.08 M, Km(L-Threonine) 0.0043 M